mir430e (ZFIN:ZDB-MIRNAG-050609-30)
GO-CAM causal activity model. Organism: Danio rerio.

Annotated activities:
- ZDB-MIRNAG-050609-30 has no recorded molecular function [no data found: GO_REF:0000015]
- ZDB-MIRNAG-050609-30 acts causally upstream of or within miRNA-mediated post-transcriptional gene silencing [author statement without traceable support: PMID 15774722]
Other statements:
- ZDB-MIRNAG-050609-30 has no recorded location [no data found: GO_REF:0000015]